# Ensifentrine (USAN/INN)
KEGG drug D11743
Also called: Ohtuvayre (TN)

[Properties]
  Formula: C26H31N5O4
  Exact mass: 477.2376
  Mol weight: 477.55

[Efficacy]
  Bronchodilator, Phosphodiesterase inhibitor

[Diseases]
  Chronic obstructive pulmonary disease

[Targets]
  PDE3
  PDE4

[Pathways of the targets]
  cGMP-PKG signaling pathway (hsa04022)
  cAMP signaling pathway (hsa04024)

[Class]
  Cardiovascular agent
  DG01507  Phosphodiesterase III inhibitor

[Classification]
  USP drug classification > Respiratory Tract/Pulmonary Agents > Phosphodiesterase Inhibitors, Airways Disease > Ensifentrine
  Drug groups > Cardiovascular agent > DG01507  Phosphodiesterase III inhibitor
  Target-based classification of drugs > Enzymes > Hydrolases (EC3) > Phosphodiesterases > PDE3
  Target-based classification of drugs > Enzymes > Hydrolases (EC3) > Phosphodiesterases > PDE4
  New drug approvals in the USA [br08319.html] > New molecular entities and new therapeutic biological products
  New drug approvals in the USA, Europe and Japan [br08328.html] > Approval dates by FDA, EMA and PMDA

[Comment]
  Treatment of chronic obstructive pulmonary disease (COPD)
  Product: D11743<US>

[Cross-references]
  CAS: 1884461-72-6
  PubChem: 405226609
